PIK3R1
Organism: Homo sapiens
Identifier: P27986
Protein name: Phosphatidylinositol 3-kinase regulatory subunit alpha

Regulation collected from pathway and interaction resources:
1. CBL (E3 ubiquitin-protein ligase CBL) inhibits PIK3R1 [ACSN, BioGRID, CancerCellMap, DIP, DOMINO, HINT, HPRD, IntAct, Lit-BM-17, NetPath, SIGNOR, SPIKE, TCRcuration, Wang; PMID 10514377, 17635922, 10620516, 11030146, 11087752, 8695807, 8702998, 8995243, 9414268, 9092574, 9178909, 15556646, 16219545, 10918571, 11944898, 14530346, 15581361, 16135792, 16982329, 24113870, 7642581, 8612729, 8621719, 8662998, 8941725, 9160881, 9174058, 9259313, 9890943, 9890970, 11133830, 9234717, 10025673, 10358153, 11042121, 11157475, 11418612, 11994282, 15107835, 16289966, 17237826, 18374639, 19190244, 19380743, 19861161, 21203488, 25814554, 7791764, 8896416, 9092538, 9461587, 9541596, 9918857, 9988765, 11406619, 19531499, 8995358, 11526404, 16713569, 15790353, 16107703, 17722974, 22315502, 23109003, 8080844]
2. PIK3CA (Phosphatidylinositol 4,5-bisphosphate 3-kinase catalytic subunit alpha isoform) activates PIK3R1 [BioGRID, DIP, HINT, HPRD, InnateDB, IntAct, Kinexus, Lit-BM-17, NetPath, PhosphoSite, REACH, RLIMS-P, SIGNOR, SPIKE, Wang, iPTMnet, phosphoELM; PMID 15932879, 19805105, 20018188, 7929193, 9235916, 20713702, 25253337, 11526404, 12147247, 14729945, 16043515, 16135792, 18079394, 19574958, 22402981, 23643389, 23726034, 24900786, 25105564, 25589927, 26475863, 26496610, 26774655, 27563400, 28129991, 28433539, 29109464, 30704096, 34591612, 34591642, 34725156, 34831026, 35271311, 35500094, 36095215, 36343266, 37225977, 37399505, 37585458, 37623743, 37916956, 38060450, 38477582, 38582077, 8313897, 9446654, 15377662, 19117013, 11313862, 11733063, 8596638, 9113989, 24095650]
3. IRS1 (Insulin receptor substrate 1) activates PIK3R1 [ACSN, BioGRID, DIP, HINT, HPRD, InnateDB, IntAct, Lit-BM-17, NetPath, SIGNOR, SPIKE, Wang; PMID 10826997, 12175651, 12444011, 12767520, 16931767, 19030972, 21540285, 12730242, 1381348, 7935461, 8628286, 7486683, 11403293, 11416002, 12107746, 14632132, 16150444, 16230374, 23643389, 7680095, 8382612, 9564850, 12173038, 12220227, 16043515, 7680644, 14511371, 15514089, 16354680, 19561084, 23439647, 25814554, 8175658, 10358772, 11438664, 11748924, 11788580, 15316008, 7499365, 9233603, 21798082]
4. PDGFRB (Platelet-derived growth factor receptor beta) activates PIK3R1 [ACSN, BioGRID, DIP, HINT, HPRD, IntAct, Lit-BM-17, PhosphoPoint, SPIKE, Wang, iPTMnet, phosphoELM; PMID 17496910, 8388538, 7486683, 10752619, 11567151, 11710529, 11896612, 1314164, 1330535, 1372092, 16135792, 33961781, 7536927, 7692233, 7876130, 8382612, 8564419, 8599763, 8670861, 9153411, 10697503, 19864249, 7680644, 8086421, 15377662, 16713569]
5. SRC (Proto-oncogene tyrosine-protein kinase Src) acts on PIK3R1 [BEL-Large-Corpus, BioGRID, HINT, HPRD, InnateDB, IntAct, Li2012, Lit-BM-17, NetPath, PhosphoPoint, PhosphoSite, REACH, SPIKE, TCRcuration, Wang, iPTMnet, phosphoELM; PMID 19903481, 16230374, 23065768, 24498420, 12210743, 11689445, 23397142, 25241761, 15592455, 8385099, 10487518, 19861161, 12933816, 17275257, 15212693, 23270540, 16713569, 10488096, 11526404, 15032589, 21780115, 22880054, 23109003]
6. CD28 (T-cell-specific surface glycoprotein CD28) acts on PIK3R1 [BioGRID, HINT, HPRD, InnateDB, IntAct, NetPath, SPIKE, TCRcuration, Wang; PMID 7509360, 8164687, 8183372, 10820259, 11526404, 18641334, 24475931, 27927989, 7568038, 7584133, 7807015, 7957566, 8146197, 9417079, 7737275, 8621607, 15790353, 16107703, 17722974, 22315502, 23109003, 8080844]
7. ERBB3 (Receptor tyrosine-protein kinase erbB-3) activates PIK3R1 [ACSN, BioGRID, Cui2007, DOMINO, HINT, HPRD, IntAct, Lit-BM-17, PhosphoPoint, SPIKE, SignaLink3, Wang; PMID 17496910, 10383151, 11694521, 16273093, 10572067, 11546794, 20007781, 20227043, 21075308, 21278786, 22439932, 22973453, 18803287, 24189400, 9130710, 9756944, 17145710, 18988627, 21071413, 23331499]
8. INSR (Insulin receptor) activates PIK3R1 [BioGRID, DIP, HINT, HPRD, HPRD-phos, IntAct, Kinexus, LMPID, Li2012, Lit-BM-17, NetworKIN, PhosphoPoint, PhosphoSite, SIGNOR, Wang, iPTMnet, phosphoELM; PMID 8567177, 7589433, 10500481, 11796522, 1334490, 15735664, 8603569, 9593725, 14729945, 16497976, 17016520, 17389395, 20068231, 8385099, 15629149, 8276809, 15592455, 17570479, 18083107, 7983060]
9. IRS2 (Insulin receptor substrate 2) activates PIK3R1 [BioGRID, Cui2007, HINT, HPRD, IntAct, Lit-BM-17, NetPath, SPIKE, Wang; PMID 11438664, 8910607, 9334184, 9852124, 12107746, 21241768, 23617393, 26496610, 15514089, 19561084, 23439647, 11024460, 15715521, 19109239, 9233603]
10. KIT (Mast/stem cell growth factor receptor Kit) activates PIK3R1 [ACSN, BioGRID, CancerCellMap, HINT, HPRD, InnateDB, IntAct, Lit-BM-17, NetPath, PhosphoPoint, SIGNOR, SPIKE, Wang; PMID 17496910, 7509796, 7520444, 9092574, 10022833, 11071635, 1382595, 7537096, 8599763, 9233773, 12878163, 24728074, 25241761, 17452978, 16713569]
11. LYN (Tyrosine-protein kinase Lyn) activates PIK3R1 [Cui2007, InnateDB, Reactome, TCRcuration, Wang; PMID 18453587, 10194437, 10455108, 10488096, 11526404, 11598010, 12506011, 15032589, 15149544, 21780115, 22880054, 23109003, 23180781, 29145629, 9334184]
12. GAB2 (GRB2-associated-binding protein 2) activates PIK3R1 [DOMINO, HINT, HPRD, Lit-BM-17, NetPath, SPIKE, Wang; PMID 16219545, 11334882, 14530346, 16135792, 16253990, 10068651, 10871282, 11782427, 10973965, 10982827, 18950707, 9885561, 9973481, 17145710]
13. PTPN11 (Tyrosine-protein phosphatase non-receptor type 11) inhibits (majority of sources) or activates PIK3R1 [BioGRID, HINT, HPRD, NetPath, SPIKE, TCRcuration, Wang; PMID 11593409, 26839216, 9660791, 9918857, 10973965, 16371368, 18950707, 9632795, 15790353, 16107703, 17722974, 22315502, 23109003, 8080844]
14. EGFR (Epidermal growth factor receptor) activates PIK3R1 [ACSN, BioGRID, DOMINO, HINT, HPRD, IntAct, Lit-BM-17, NetPath, PhosphoPoint, SIGNOR, SPIKE, Wang; PMID 17496910, 21701776, 16273093, 1372092, 16230374, 22973453, 7797556, 8662998, 25241761, 19531499, 14967450, 26918608, 16713569]
15. CBLB (E3 ubiquitin-protein ligase CBL-B) inhibits (majority of sources) or activates PIK3R1 [ACSN, HINT, HPRD, InnateDB, NetPath, SIGNOR, SPIKE, TCRcuration, Wang; PMID 10514377, 17635922, 11087752, 11526404, 10086340, 19531499, 9614102, 10488096, 15032589, 21780115, 22880054, 23109003]
16. ERBB2 (Receptor tyrosine-protein kinase erbB-2) activates PIK3R1 [ACSN, DOMINO, HINT, HPRD, IntAct, Lit-BM-17, NetPath, PhosphoPoint, SPIKE, SignaLink3, Wang; PMID 17496910, 16273093, 16843263, 21075308, 22973453, 1351056, 9756944, 11331299, 15680399, 17145710, 11546794, 23331499]
17. GAB1 (GRB2-associated-binding protein 1) activates PIK3R1 [BioGRID, Cui2007, ELM, HINT, HPRD, IntAct, LMPID, Lit-BM-17, NetPath, SPIKE, Wang; PMID 11606067, 10978177, 16638574, 8596638, 9632795, 9658397, 9804835, 9891995, 11940581, 24728074, 17145710]
18. LCK (Tyrosine-protein kinase Lck) activates (majority of sources) or inhibits PIK3R1 [DOMINO, HINT, HPRD, HPRD-phos, NetPath, PhosphoPoint, PhosphoSite, SIGNOR, SPIKE, TCRcuration, Wang, iPTMnet, phosphoELM; PMID 8246987, 8294442, 9461588, 7504174, 11337495, 14583609, 8397196, 10488096, 11526404, 15032589, 23109003]
19. SHC1 (SHC-transforming protein 1) activates PIK3R1 [BioGRID, DOMINO, HINT, HPRD, IntAct, Lit-BM-17, NetPath, SPIKE, Wang; PMID 7537361, 16219545, 16135792, 8621719, 8662998, 23397142, 19380743, 19889638, 9541596, 19531499, 16713569]
20. PTPN6 (Tyrosine-protein phosphatase non-receptor type 6) inhibits PIK3R1 [HINT, HPRD, Lit-BM-17, NetPath, TCRcuration, Wang; PMID 10488096, 11160222, 9452499, 11337495, 9065461, 11526404, 15032589, 21780115, 22880054, 23109003]
21. FYN (Tyrosine-protein kinase Fyn) activates PIK3R1 [BioGRID, HINT, HPRD, LMPID, NetPath, NetworKIN, PhosphoPoint, SPIKE, Wang; PMID 7520528, 8294442, 8961927, 8394019, 17570479, 1652056, 16713569, 7515100]
22. HCK (Tyrosine-protein kinase HCK) activates PIK3R1 [HPRD, PhosphoPoint, SPIKE, TCRcuration, Wang; PMID 12029088, 17145710, 10488096, 11526404, 15032589, 21780115, 22880054, 23109003]
23. IGF1R (Insulin-like growth factor 1 receptor) activates PIK3R1 [ACSN, DIP, HINT, HPRD, IntAct, Lit-BM-17, NetworKIN, PhosphoPoint, SIGNOR, Wang; PMID 17496910, 7589433, 7642582, 8603569, 8697095, 25241761, 17570479, 18595745]
24. LAT (Linker for activation of T-cells family member 1) activates PIK3R1 [HINT, NetPath, SIGNOR, SPIKE, TCRcuration, Wang; PMID 10811803, 11368773, 7544353, 9489702, 16713569, 14696041, 19132916, 23109003]
25. PTK2 (Focal adhesion kinase 1) activates PIK3R1 [BioGRID, HPRD, Lit-BM-17, NetPath, PhosphoPoint, SIGNOR, SPIKE, Wang; PMID 10973983, 10806474, 7537275, 8649427, 19889638, 12554777, 9416004, 16713569]
26. ABL1 (Tyrosine-protein kinase ABL1) acts on PIK3R1 [DOMINO, HINT, HPRD, Lit-BM-17, PhosphoPoint, SPIKE, Sparser; PMID 17474147, 16135792, 16219545, 8294442, 1383690, 19380743, 33288731]
27. HRAS (GTPase HRas) activates PIK3R1 [ACSN, BioGRID, HPRD, Lit-BM-17, NetPath, SPIKE, Wang; PMID 9069260, 10212255, 25241761, 9150145, 11313862, 15021914, 16713569]
28. CRK (Adapter molecule crk) activates PIK3R1 [CancerCellMap, HPRD, Lit-BM-17, NetPath, SPIKE, Wang; PMID 12878163, 10962563, 11418612, 19380743, 25241761, 25814554]
29. CRKL (Crk-like protein) activates PIK3R1 [CancerCellMap, HINT, HPRD, Lit-BM-17, NetPath, Wang; PMID 9092574, 16135792, 16982329, 9461587, 11418612, 23397142]
30. EPOR (Erythropoietin receptor) activates PIK3R1 [HINT, HPRD, Lit-BM-17, SPIKE, SignaLink3; PMID 15644415, 7559499, 24113870, 9162069, 16713569, 23331499]
31. ESR1 (Estrogen receptor) activates PIK3R1 [BioGRID, HINT, HPRD, InnateDB, Lit-BM-17, SIGNOR, SPIKE, Wang; PMID 11689445, 11029009, 17043237, 23065768, 16169518, 16713569]
32. FGR (Tyrosine-protein kinase Fgr) activates PIK3R1 [TCRcuration, Wang; PMID 10488096, 11526404, 15032589, 21780115, 22880054, 23109003]
33. CD19 (B-lymphocyte antigen CD19) activates PIK3R1 [Cui2007, HINT, HPRD, NetPath, SIGNOR, Wang; PMID 15187135, 7684160, 7528218, 10201980, 25673924]
34. FGFR1 (Fibroblast growth factor receptor 1) activates PIK3R1 [ACSN, HINT, HPRD, IntAct, Lit-BM-17, PhosphoPoint, SPIKE, Wang; PMID 17496910, 15117958, 18412956, 8321198, 25241761]
35. JAK2 (Tyrosine-protein kinase JAK2) activates PIK3R1 [DOMINO, HINT, HPRD, Lit-BM-17, NetPath, PhosphoPoint, SPIKE, Wang; PMID 17474147, 10026141, 16135792, 8702385, 12706299]
36. PTEN (Phosphatidylinositol 3,4,5-trisphosphate 3-phosphatase and dual-specificity protein phosphatase PTEN) inhibits PIK3R1 [ACSN, Wang; PMID 10648629, 12040186, 15584861, 16288286, 17218262]
37. RAC1 (Ras-related C3 botulinum toxin substrate 1) activates PIK3R1 [HINT, HPRD, SPIKE, Wang; PMID 25284480, 26475863, 12086876, 7629060, 8034624]
38. VAV1 (Proto-oncogene vav) activates PIK3R1 [HINT, InnateDB, SPIKE, Wang; PMID 11331248, 17050525, 9162069, 9891995, 16713569]
39. CDC42 (Cell division control protein 42 homolog) activates PIK3R1 [DOMINO, HINT, HPRD, IntAct, SPIKE, Wang; PMID 8034624, 25284480, 7629060, 9381982]
40. CTNNB1 (Catenin beta-1) activates PIK3R1 [BioGRID, HPRD, InnateDB, Lit-BM-17, Wang; PMID 10477752, 11716761, 16219695, 25241761]
41. ERBB4 (Receptor tyrosine-protein kinase erbB-4) activates PIK3R1 [ACSN, LMPID, Wang; PMID 17496910, 10353604, 18721752, 8617750]
42. FLT1 (Vascular endothelial growth factor receptor 1) activates PIK3R1 [ACSN, BioGRID, Lit-BM-17, PhosphoPoint, Wang; PMID 17496910, 7657594, 20805333, 23397142]
43. IRS4 (Insulin receptor substrate 4) activates PIK3R1 [BioGRID, HINT, HPRD, NetPath, Wang; PMID 18165436, 33961781, 35271311, 11912194]
44. PDGFRA (Platelet-derived growth factor receptor alpha) activates PIK3R1 [ACSN, HPRD, Lit-BM-17, PhosphoPoint, Wang; PMID 17496910, 8702949, 17452978, 25241761]
45. CD3E (T-cell surface glycoprotein CD3 epsilon chain) activates PIK3R1 [BioGRID, HPRD, Wang; PMID 9312149, 11689561, 11855827]
46. CSF1R (Macrophage colony-stimulating factor 1 receptor) acts on PIK3R1 [HPRD, Lit-BM-17, PhosphoPoint; PMID 8947469, 10025673, 25241761]
47. FLT3 (Receptor-type tyrosine-protein kinase FLT3) activates PIK3R1 [ACSN, HINT, InnateDB, Wang; PMID 17496910, 16982329, 9918857]
48. ICOS (Inducible T-cell costimulator) activates PIK3R1 [HINT, InnateDB, IntAct, NetPath, SIGNOR, SPIKE, Wang; PMID 18641334, 27135603, 16217039]
49. IL1R1 (Interleukin-1 receptor type 1) activates PIK3R1 [HPRD, NetPath, SignaLink3, Wang; PMID 10373529, 9360994, 23331499]
50. JAK1 (Tyrosine-protein kinase JAK1) activates PIK3R1 [HPRD, NetPath, PhosphoPoint, SPIKE, Wang; PMID 9774657, 15021914, 7544789]
51. MAPK8 (Mitogen-activated protein kinase 8) acts on PIK3R1 [HINT, HPRD, IntAct, PhosphoPoint; PMID 16982329, 25284480, 7642542]
52. MET (Hepatocyte growth factor receptor) activates PIK3R1 [ACSN, HINT, HPRD, PhosphoPoint, SPIKE, Wang; PMID 17496910, 15735664, 7513258]
53. SIK2 (Serine/threonine-protein kinase SIK2) activates PIK3R1 [PhosphoSite, SIGNOR; PMID 23129748, 28676499, 27478041]
54. SOS1 (Son of sevenless homolog 1) activates PIK3R1 [DOMINO, Lit-BM-17, NetPath, SPIKE, Wang; PMID 17474147, 25241761, 19531499]
55. TYRO3 (Tyrosine-protein kinase receptor TYRO3) activates PIK3R1 [HPRD, Lit-BM-17, PhosphoPoint, SignaLink3; PMID 10627473, 18988627, 23331499]
56. AKT1 (RAC-alpha serine/threonine-protein kinase) acts on PIK3R1 [HPRD, NetPath, PhosphoPoint, Wang; PMID 10527852, 16799564]
57. ARAF (Serine/threonine-protein kinase A-Raf) acts on PIK3R1 [DOMINO, HINT, HPRD, IntAct, Lit-BM-17, PhosphoPoint, SPIKE; PMID 10967104, 11812000]
58. AXL (Tyrosine-protein kinase receptor UFO) acts on PIK3R1 [HINT, HPRD, InnateDB, IntAct, Lit-BM-17, MPPI, PhosphoPoint; PMID 12470648, 9178760]
59. BCAR1 (Breast cancer anti-estrogen resistance protein 1) activates PIK3R1 [HPRD, SIGNOR, Wang; PMID 10799562, 27447856]
60. BCR (Breakpoint cluster region protein) acts on PIK3R1 [PhosphoPoint, REACH, Sparser; PMID 16219545, 33288731]
61. CBLC (E3 ubiquitin-protein ligase CBL-C) activates PIK3R1 [ACSN, Wang; PMID 10514377, 17635922]
62. CSNK2A1 (Casein kinase II subunit alpha) activates PIK3R1 [HPRD, Kinexus, PhosphoSite, SIGNOR, iPTMnet, phosphoELM; PMID 14729945, 15932879]
63. EGF (Pro-epidermal growth factor) activates PIK3R1 [ACSN, NetPath, Wang; PMID 17496910, 19531499]
64. EPHA2 (Ephrin type-A receptor 2) activates PIK3R1 [ACSN, Lit-BM-17, PhosphoPoint, Wang; PMID 17496910, 7982920]
65. FES (Tyrosine-protein kinase Fes/Fps) activates PIK3R1 [HPRD, NetPath, PhosphoPoint, Wang; PMID 8916957, 8954948]
66. GHR (Growth hormone receptor) activates PIK3R1 [DOMINO, HINT, HPRD, SPIKE, Wang; PMID 17474147, 9632636]
67. GNB5 (Guanine nucleotide-binding protein subunit beta-5) activates PIK3R1 [TCRcuration, Wang; PMID 17169327, 23109003]
68. GNG4 (Guanine nucleotide-binding protein G(I)/G(S)/G(O) subunit gamma-4) activates PIK3R1 [TCRcuration, Wang; PMID 17169327, 23109003]
69. IL7R (Interleukin-7 receptor subunit alpha) activates PIK3R1 [HPRD, NetPath, SPIKE, Wang; PMID 7522165, 9233603]
70. MYD88 (Myeloid differentiation primary response protein MyD88) acts on PIK3R1 [InnateDB, REACH; PMID 16644730, 32222576]
71. NTRK1 (High affinity nerve growth factor receptor) inhibits PIK3R1 [HPRD, IntAct, PhosphoPoint, Wang; PMID 8384556, 8226808]
72. PIK3AP1 (Phosphoinositide 3-kinase adapter protein 1) activates PIK3R1 [HPRD, NetPath, SIGNOR, Wang; PMID 11163197, 22187458]
73. PRKACA (cAMP-dependent protein kinase catalytic subunit alpha) acts on PIK3R1 [Kinexus, PhosphoSite, iPTMnet; PMID 17016431, 21743495]
74. PTK2B (Protein-tyrosine kinase 2-beta) acts on PIK3R1 [HPRD, PhosphoPoint, SPIKE; PMID 10797305, 16713569]
75. PXN (Paxillin) activates PIK3R1 [Lit-BM-17, Wang; PMID 23397142, 25241761]
76. SYK (Tyrosine-protein kinase SYK) activates PIK3R1 [BioGRID, DOMINO, HINT, HPRD, InnateDB, Lit-BM-17, PhosphoPoint, SPIKE, Wang; PMID 16921024, 15536084]
77. TEK (Angiopoietin-1 receptor) activates PIK3R1 [HPRD, PhosphoPoint, SIGNOR, Wang; PMID 10521483, 14665640]
78. TGFBR1 (TGF-beta receptor type-1) activates PIK3R1 [BioGRID, HPRD, NetPath, PhosphoPoint, SIGNOR, SPIKE, Wang; PMID 15657037, 9435577]
79. TGFBR2 (TGF-beta receptor type-2) activates PIK3R1 [HPRD, NetPath, PhosphoPoint, SIGNOR, SPIKE, Wang; PMID 9435577, 19114990]
80. YWHAZ (14-3-3 protein zeta/delta) activates PIK3R1 [HINT, Wang; PMID 10887121, 35271311]
81. AR (Androgen receptor) activates PIK3R1 [HINT, InnateDB, NetPath, Wang; PMID 12933816]
82. CD2 (T-cell surface antigen CD2) activates PIK3R1 [SPIKE, Wang; PMID 8557753]
83. CD4 (T-cell surface glycoprotein CD4) activates PIK3R1 [HPRD, Wang; PMID 8246987]
84. CDH2 (Cadherin-2) activates PIK3R1 [HPRD, Wang; PMID 15192701]
85. CTNNA1 (Catenin alpha-1) activates PIK3R1 [InnateDB, Wang; PMID 16219695]
86. DAB2IP (Disabled homolog 2-interacting protein) inhibits PIK3R1 [SIGNOR; PMID 27858941]
87. EGFR+ERBB3 complex activates PIK3R1 [SPIKE; PMID 19922469]
88. EPHB1 (Ephrin type-B receptor 1) activates PIK3R1 [ACSN, Wang; PMID 17496910]
89. EPHB2 (Ephrin type-B receptor 2) activates PIK3R1 [ACSN, Wang; PMID 17496910]
90. FGFR2 (Fibroblast growth factor receptor 2) activates PIK3R1 [ACSN, Wang; PMID 17496910]
91. FGFR3 (Fibroblast growth factor receptor 3) activates PIK3R1 [ACSN, Wang; PMID 17496910]
92. FGFR4 (Fibroblast growth factor receptor 4) activates PIK3R1 [ACSN, Wang; PMID 17496910]
93. FLT4 (Vascular endothelial growth factor receptor 3) activates PIK3R1 [ACSN, Wang; PMID 17496910]
94. GNAS (Neuroendocrine secretory protein 55) activates PIK3R1 [SIGNOR; PMID 22179044]
95. GNAS (Protein ALEX) activates PIK3R1 [SIGNOR; PMID 22179044]
96. GNAS (Guanine nucleotide-binding protein G(s) subunit alpha isoforms short) activates PIK3R1 [SIGNOR; PMID 22179044]
97. GNAS (Guanine nucleotide-binding protein G(s) subunit alpha isoforms XLas) activates PIK3R1 [SIGNOR; PMID 22179044]
98. GRB10 (Growth factor receptor-bound protein 10) activates PIK3R1 [SIGNOR; PMID 23246379]
99. HBEGF (Proheparin-binding EGF-like growth factor) activates PIK3R1 [ACSN, Wang; PMID 17496910]
100. IL2RG (Cytokine receptor common subunit gamma) activates PIK3R1 [SPIKE, Wang; PMID 10421845]
101. ITGB4 (Integrin beta-4) activates PIK3R1 [NetPath, Wang; PMID 11733063]
102. JAK3 (Tyrosine-protein kinase JAK3) acts on PIK3R1 [HPRD, NetPath, PhosphoPoint, SPIKE, Wang; PMID 7662955]
103. KDR (Vascular endothelial growth factor receptor 2) activates PIK3R1 [SIGNOR, Wang; PMID 11278468]
104. MST1R (Macrophage-stimulating protein receptor) acts on PIK3R1 [HPRD, PhosphoPoint, Wang; PMID 8918464]
105. PPM1A (Protein phosphatase 1A) activates PIK3R1 [DEPOD, HPRD, HPRD-phos, SIGNOR; PMID 15016818]
106. PRKD1 (Serine/threonine-protein kinase D1) activates PIK3R1 [PhosphoSite, SIGNOR, iPTMnet; PMID 23129748]
107. PTPRJ (Receptor-type tyrosine-protein phosphatase eta) inhibits PIK3R1 [DEPOD, SIGNOR; PMID 18348712]
108. RET (Proto-oncogene tyrosine-protein kinase receptor Ret) acts on PIK3R1 [HPRD, PhosphoPoint, PhosphoSite, Wang, iPTMnet; PMID 10652352]
109. RPS6KB1 (Ribosomal protein S6 kinase beta-1) activates PIK3R1 [NetPath, Wang; PMID 10856136]
110. RRAS (Ras-related protein R-Ras) activates PIK3R1 [DOMINO, SPIKE, Wang; PMID 17474147]
111. RRAS2 (Ras-related protein R-Ras2) activates PIK3R1 [HPRD, Wang; PMID 11850823]
112. SHB (SH2 domain-containing adapter protein B) activates PIK3R1 [HPRD, Wang; PMID 7537362]
113. TEC (Tyrosine-protein kinase Tec) acts on PIK3R1 [HPRD, NetPath, PhosphoPoint; PMID 9178903]
114. TGFB1 (Transforming growth factor beta-1 proprotein) activates PIK3R1 [SIGNOR; PMID 19114990]
115. TIE1 (Tyrosine-protein kinase receptor Tie-1) acts on PIK3R1 [HPRD, PhosphoPoint; PMID 11865050]
116. TYK2 (Non-receptor tyrosine-protein kinase TYK2) activates PIK3R1 [HPRD, PhosphoPoint, Wang; PMID 10995743]
117. VAV2 (Guanine nucleotide exchange factor VAV2) activates PIK3R1 [NetPath, Wang; PMID 19531499]
118. ZAP70 (Tyrosine-protein kinase ZAP-70) activates PIK3R1 [SPIKE, Wang; PMID 17038529]
119. Signalling regulators without a cited paper, each activates PIK3R1: ACTA1, ACTN1, ACTN2, ACTN3, ACTN4, AFDN, AGT, AGTR2, ANGPT1, ARF1, B2M, BDNF, CAPN1, CD247, CD3D, CD3G, CD80, CD86, CD8A, CD8B, CDH1, COL1A1, CSF2RB, CSK, CTNND1, CX3CL1, CXCL12, CXCR4, EFNB1, EFNB2, EPHB4, F11R, FCER1A, FCER1G, FCGR3A, FCGR3B, FGF1, FGF10, FGF11, FGF12, FGF13, FGF14, FGF16, FGF17, FGF18, FGF19, FGF2, FGF20, FGF21, FGF22, FGF23, FGF3, FGF4, FGF5, FGF6, FGF7, FGF8, FGF9, FN1, FRS2, GDNF, GFRA1, GH1, GNA11, GNAI1, GNAI2, GNAI3, GNB1, GNB2, GNB3, GNB4, GNG10, GNG11, GNG12, GNG13, GNG2, GNG3, GNG5, GNG7, GNG8, GNGT1, GNGT2, HCST, HGF, HLA-A, HLA-DRA, HLA-DRB1, IFNG, IFNGR1, IGF1, IL12B, IL12RB1, IL23A, IL23R, IL3, IL3RA, IL4, IL4R, IL5, IL5RA, INS, INSRR, ITGA1, ITGA6, ITGAV, ITGB1, ITGB3, JUP, KIRREL1, KITLG, LAMA1, LAMA2, LAMA3, LAMA4, LAMA5, LAMB1, LAMB2, LAMB3, LAMB4, LAMC1, LAMC2, LAMC3, LPAR1, LPAR2, LPAR3, MPL, MRAS, MS4A2, NECTIN3, NGFR, NPHS1, NR3C1, NRG1, NRG2, NTF3, NTN1, PDGFA, PDGFB, PDGFC, PDGFD, PGF, PGR, RAP1A, RAP1B, RAPGEF5, RHOA, S1PR1, SDC2, SHC3, TBXA2R, THPO, TLN1, TNFSF10, TNS1, UNC5B, VCL, VEGFA, VEGFC, VEGFD, ZYX [Wang]
120. Signalling regulators without a cited paper, each inhibits PIK3R1: CDKN2A, NGF, NHERF1, NHERF2, PTPN1 [Wang]
121. STAT3 (Signal transducer and activator of transcription 3) induces transcription of PIK3R1 [ExTRI, NTNU.Curated, TFactS; PMID 11733515, 15793565, 16293640, 23963458, 24218138]
122. AR (Androgen receptor) induces transcription of PIK3R1 [ExTRI, HTRIdb; PMID 12063252, 22740037, 20610535]
123. E2F4 (Transcription factor E2F4) regulates transcription of PIK3R1 [HOCOMOCO, HTRIdb, PAZAR, DoRothEA confidence C; PMID 17531812]
124. FOXP3 (Forkhead box protein P3) regulates transcription of PIK3R1 [HTRIdb; PMID 20554955]
125. REST (RE1-silencing transcription factor) represses transcription of PIK3R1 [ExTRI, NTNU.Curated; PMID 23238568]
126. SREBF1 (Sterol regulatory element-binding protein 1) induces transcription of PIK3R1 [NTNU.Curated; PMID 17452746]
127. hsa-miR-29b targets the mRNA of PIK3R1 [miRTarBase, miRecords, ncRDeathDB; PMID 24147037, 25356754, 19079265]
128. hsa-miR-221 targets the mRNA of PIK3R1 [miRTarBase, miRecords; PMID 24147037, 20505758]
129. hsa-miR-29a-3p targets the mRNA of PIK3R1 [miRDeathDB, miRTarBase, miRecords, ncRDeathDB; PMID 19079265, 20943204]
130. hsa-miR-486 targets the mRNA of PIK3R1 [miRTarBase; PMID 25475121, 35621142]
131. hsa-miR-100* targets the mRNA of PIK3R1 [miRTarBase; PMID 33221758]
132. hsa-miR-155-5p targets the mRNA of PIK3R1 [miRTarBase; PMID 22609116]
133. hsa-miR-16 targets the mRNA of PIK3R1 [miRTarBase; PMID 32125337]
134. hsa-miR-17-5p targets the mRNA of PIK3R1 [miRTarBase; PMID 31938022]
135. hsa-miR-199a* targets the mRNA of PIK3R1 [miRTarBase; PMID 31789347]
136. hsa-miR-21 targets the mRNA of PIK3R1 [miRTarBase; PMID 26676464]
137. hsa-miR-29a-5p targets the mRNA of PIK3R1 [miRDeathDB; PMID 19079265]
138. hsa-miR-29c targets the mRNA of PIK3R1 [miRecords, ncRDeathDB; PMID 19079265]
139. hsa-miR-376a* targets the mRNA of PIK3R1 [ncRDeathDB; PMID 22684007]
140. hsa-miR-376a-3p targets the mRNA of PIK3R1 [miRTarBase, ncRDeathDB; PMID 22684007]
141. hsa-miR-503 targets the mRNA of PIK3R1 [miRTarBase; PMID 24550137]
142. hsa-miR-542-3p targets the mRNA of PIK3R1 [miRTarBase; PMID 26286747]
143. hsa-miR-96 targets the mRNA of PIK3R1 [miRTarBase; PMID 32968049]
144. Small molecules without a cited paper, each acts on PIK3R1: 53235510, 56649450, 6442177 [CancerDrugsDB]
145. Phosphorylation at Tyr68 by INSR [HPRD, KEA; PMID 14729945, 8385099]
146. Phosphorylation at Ser83 by PRKACA [KEA, PhosphoSite; PMID 17016431]
147. Phosphorylation at Tyr98 by INSR [HPRD, KEA; PMID 14729945, 8385099]
148. Phosphorylation at Ser154 by PRKD1 [PhosphoSite, SIGNOR; PMID 23129748]; SIK2 [PhosphoSite, SIGNOR; PMID 27478041]
149. Phosphorylation at Tyr203 by RET [PhosphoSite]
150. Phosphorylation at Tyr280 by INSR [HPRD, KEA; PMID 16497976, 17016520, 8385099]
151. Phosphorylation at Tyr307 by INSR [HPRD, KEA; PMID 17016520, 17389395, 20068231, 8385099, 15592455]; SRC [KEA; PMID 15592455, 8385099]
152. Dephosphorylation at Ser308 by PPM1A [HPRD; PMID 15016818]
153. Phosphorylation at Ser308 by PIK3CA [KEA; PMID 14729945, 8313897, 9446654]
154. Phosphorylation at Tyr310 by INSR [HPRD, KEA; PMID 16497976, 17016520, 8385099]
155. Phosphorylation at Tyr337 by INSR [HPRD, KEA; PMID 17016520, 17389395, 20068231, 8385099, 15592455]; SRC [KEA; PMID 15592455, 8385099]
156. Dephosphorylation at Ser338 by PPM1A [HPRD; PMID 15016818]
157. Phosphorylation at Ser338 by PIK3CA [KEA; PMID 14729945, 8313897, 9446654]
158. Phosphorylation at Tyr368 by INSR [HPRD, KEA, PhosphoSite, SIGNOR, phosphoELM; PMID 14729945, 8385099]
159. Phosphorylation at Tyr388 by LCK [HPRD, KEA; PMID 9461588, 11337495]
160. Phosphorylation at Tyr418 by LCK [HPRD, KEA; PMID 9461588, 11337495]
161. Phosphorylation at Tyr508 by PDGFRB [KEA; PMID 8086421]
162. Phosphorylation at Ser541 by SIK2 [PhosphoSite]
163. Phosphorylation at Tyr580 by INSR [HPRD, KEA, PhosphoSite, SIGNOR, phosphoELM; PMID 16497976, 17016520, 8385099, 18083107]
164. Phosphorylation at Tyr607 by INSR [HPRD, KEA, Li2012, PhosphoSite, SIGNOR, phosphoELM; PMID 17016520, 17389395, 20068231, 8385099, 15592455, 17570479, 18083107]; SRC [BEL-Large-Corpus, HPRD, KEA, Li2012, PhosphoSite, phosphoELM; PMID 15592455, 8385099, 15212693]
165. Dephosphorylation at Ser608 by PPM1A [HPRD, SIGNOR; PMID 15016818]
166. Phosphorylation at Ser608 by PIK3CA [HPRD, KEA, PhosphoSite, REACH, RLIMS-P, SIGNOR, phosphoELM; PMID 14729945, 8313897, 9446654, 24095650]; PPM1A [SIGNOR; PMID 15016818]; CSNK2A1 [HPRD, KEA, PhosphoSite, SIGNOR, phosphoELM; PMID 14729945]
167. Phosphorylation at Tyr688 by LCK [HPRD, KEA, PhosphoSite, SIGNOR, phosphoELM; PMID 9461588, 11337495]
168. Binding partners, no direction known: ABCG5 [DOMINO, SPIKE; PMID 17474147]; ABL2 [DOMINO, SPIKE; PMID 17474147]; ADAM12 [HINT, HPRD; PMID 11313349, 25825872]; AGAP2 [HPRD, Wang; PMID 11136977]; AIRE [DOMINO, SPIKE; PMID 17474147]; AKAP6 [DOMINO, SPIKE; PMID 17474147]; APOL5 [DOMINO, SPIKE; PMID 17474147]; ARHGEF11 [DOMINO, SPIKE; PMID 17474147]; ASAP1 [DOMINO, SPIKE; PMID 17474147]; ASAP2 [DOMINO, SPIKE; PMID 17474147]; BICRA [DOMINO, SPIKE; PMID 17474147]; BRCA1 [DOMINO, HINT, Lit-BM-17, SPIKE; PMID 17474147, 16135792]; BRD4 [DOMINO, SPIKE; PMID 17474147]; BRPF3 [DOMINO, SPIKE; PMID 17474147]; CAST [DOMINO, SPIKE; PMID 17474147]; CD22 [HPRD, SPIKE; PMID 8647200, 17145710]; CD2AP [ELM, HPRD; PMID 31723006, 10339567]; CD40 [HPRD, Wang; PMID 12637493]; CD5 [HPRD, Lit-BM-17; PMID 9079809]; CD7 [BioGRID, HINT, HPRD; PMID 12594831, 8918688, 33961781]; CDC27 [DOMINO, SPIKE; PMID 17474147]; CHAF1A [DOMINO, HINT, Lit-BM-17, SPIKE; PMID 17474147, 26496610]; CKAP5 [DOMINO, SPIKE; PMID 17474147]; CSDC2 [DOMINO, SPIKE; PMID 17474147]; CSDE1 [DOMINO, SPIKE; PMID 17474147]; CSF2RA [DOMINO, HPRD, Lit-BM-17, SPIKE; PMID 17474147, 12538575]; CTLA4 [HINT, HPRD, IntAct, NetPath, SPIKE, Wang; PMID 33386150, 7807015, 9398332, 9813138]; DAB2 [DOMINO, SPIKE; PMID 17474147]; DAG1 [DOMINO, SPIKE; PMID 17474147]; DARS1 [DOMINO, SPIKE; PMID 17474147]
169. Binding partners, no direction known: DLGAP1 [DOMINO, SPIKE; PMID 17474147]; DLGAP2 [DOMINO, SPIKE; PMID 17474147]; DLGAP3 [DOMINO, SPIKE; PMID 17474147]; DLGAP4 [DOMINO, SPIKE; PMID 17474147]; DLX4 [DOMINO, SPIKE; PMID 17474147]; DNM1 [HPRD, NetPath, SPIKE, Wang; PMID 11341978]; DOCK3 [DOMINO, SPIKE; PMID 17474147]; DOK1 [CancerCellMap, NetPath, Wang; PMID 11071635]; DTNBP1 [DOMINO, SPIKE; PMID 17474147]; DUSP15 [DOMINO, SPIKE; PMID 17474147]; ECT2 [DOMINO, SPIKE; PMID 17474147]; EFS [DOMINO, SPIKE; PMID 17474147]; ELK3 [DOMINO, SPIKE; PMID 17474147]; EPX [DOMINO, SPIKE; PMID 17474147]; EXTL3 [DOMINO, SPIKE; PMID 17474147]; EZR [HPRD, Wang; PMID 10377409]; FANCA [DOMINO, SPIKE; PMID 17474147]; FCGR2A [BioGRID, HPRD, InnateDB; PMID 8631888, 9268059]; FLACC1 [DOMINO, SPIKE; PMID 17474147]; FLNA [DOMINO, SPIKE; PMID 17474147]; FLNB [DOMINO, SPIKE; PMID 17474147]; FLNC [DOMINO, SPIKE; PMID 17474147]; FOXH1 [DOMINO, SPIKE; PMID 17474147]; GABBR1 [DOMINO, SPIKE; PMID 17474147]; GABRA3 [DOMINO, SPIKE; PMID 17474147]; GRB2 [DOMINO, HINT, HPRD, InnateDB, IntAct, Lit-BM-17, NetPath, SPIKE, Wang; PMID 16219545, 18346204, 21706016, 7642581, 7737969, 7759531, 8647120, 8662998, 7642542, 8621719, 20936779, 25416956, 11418612, 19380743, 9174058, 9541596, 9886492, 10973965, 19531499, 7791764, 16713569]; HGS [HPRD, SPIKE; PMID 10970851, 16713569]; ID4 [DOMINO, SPIKE; PMID 17474147]; IL1RAP [HPRD, Wang; PMID 10373529]; IL2RB [HPRD, NetPath, Wang; PMID 9774657]
170. Binding partners, no direction known: INPP5D [InnateDB, NetPath, Wang; PMID 9918857, 10066815]; KHDRBS1 [HINT, HPRD, Lit-BM-17, NetPath, SPIKE, Wang; PMID 10437794, 10467411, 11604231, 22745667, 7537265, 8175658, 11748924, 16713569, 9045636]; KIF13A [DOMINO, SPIKE; PMID 17474147]; LAX1 [NetPath, Wang; PMID 12359715]; LCP2 [HINT, InnateDB, Lit-BM-17, Wang; PMID 15388330, 15929943]; LIG3 [DOMINO, SPIKE; PMID 17474147]; LIME1 [NetPath, Wang; PMID 16249387]; MAP4 [DOMINO, SPIKE; PMID 17474147]; MAP4K1 [DOMINO, SPIKE; PMID 17474147]; MEPE [DOMINO, SPIKE; PMID 17474147]; MYLK [DOMINO, SPIKE; PMID 17474147]; MYRIP [DOMINO, SPIKE; PMID 17474147]; NELFB [DOMINO, SPIKE; PMID 17474147]; NFKBIA [HPRD, Wang; PMID 9892650]; NOTCH1 [NetPath, Wang; PMID 14583609]; NR5A1 [DOMINO, SPIKE; PMID 17474147]; PDIA2 [DOMINO, SPIKE; PMID 17474147]; PEBP1 [DOMINO, SPIKE; PMID 17474147]; PHACTR2 [DOMINO, SPIKE; PMID 17474147]; PIK3C2B [DOMINO, SPIKE; PMID 17474147]; PIK3R1 [HINT, HPRD, InnateDB, NetPath; PMID 11337495, 14729945, 19919182, 38332366, 8294442, 8599763, 8962058, 7522165, 8139559, 10066815, 10358772, 10856136, 10973965, 10982827, 11071635, 11163197, 11313862, 11406619, 11418612, 11438664, 11733063, 11748924, 12359715, 12554777, 12706299, 12878163, 12933816, 14583609, 15021914, 15316008, 15715521, 16249387, 16371368, 1652056, 18950707, 19109239, 19531499, 20541701, 7499365, 7509796, 7544789, 7684160, 7791764, 8397196, 8596638, 8621719, 8662998, 8954948, 8995358, 9065461, 9092574, 9113989, 9178903, 9233603, 9360994, 9414268, 9461587, 9489702, 9632795, 9660791, 9687533, 9774657, 9804835, 9973481]; PIK3R2 [HINT, IntAct, NetPath, Wang; PMID 33961781, 35271311, 10066815, 10358772, 10856136, 10982827, 11071635, 11163197, 11313862, 11406619, 11418612, 11733063, 12359715, 12554777, 12706299, 14583609, 15021914, 15316008, 15715521, 16249387, 16371368, 1652056, 18950707, 19109239, 19531499, 7509796, 7684160, 7791764, 8596638, 8621719, 8954948, 8995358, 9065461, 9092574, 9113989, 9178903, 9360994, 9414268, 9461587, 9489702, 9632795, 9660791, 9687533, 9774657, 9804835, 9973481]; PIK3R3 [HINT, NetPath; PMID 33961781, 35271311, 11733063, 8596638]; POLR1B [DOMINO, SPIKE; PMID 17474147]; PPFIA3 [DOMINO, SPIKE; PMID 17474147]; PTPN4 [DOMINO, SPIKE; PMID 17474147]; RAPGEF1 [DOMINO, SPIKE; PMID 17474147]; RASA1 [HPRD, SPIKE; PMID 1336372, 16713569]; RPL13 [DOMINO, SPIKE; PMID 17474147]; SCG2 [DOMINO, SPIKE; PMID 17474147]
171. Binding partners, no direction known: SH3KBP1 [DOMINO, HINT, HPRD, Lit-BM-17, SPIKE; PMID 17474147, 10921882, 15476827, 11071869, 20457601]; SHANK2 [DOMINO, SPIKE; PMID 17474147]; SHANK3 [DOMINO, SPIKE; PMID 17474147]; SLC23A1 [DOMINO, SPIKE; PMID 17474147]; SLC24A1 [DOMINO, SPIKE; PMID 17474147]; SNX17 [DOMINO, SPIKE; PMID 17474147]; SNX8 [DOMINO, SPIKE; PMID 17474147]; SOCS1 [HPRD, Lit-BM-17; PMID 10022833, 25814554]; SOS2 [DOMINO, NetPath, SPIKE; PMID 17474147, 19531499]; SPEN [DOMINO, SPIKE; PMID 17474147]; SSTR2 [HPRD, IntAct, Lit-BM-17, SPIKE; PMID 16917505]; SUV39H2 [DOMINO, SPIKE; PMID 17474147]; SYNJ2 [DOMINO, SPIKE; PMID 17474147]; TGDS [DOMINO, SPIKE; PMID 17474147]; TGOLN2 [DOMINO, SPIKE; PMID 17474147]; TLR2 [HINT, HPRD, InnateDB; PMID 15007072, 18836450, 23247210, 26055819]; TLR3 [InnateDB, SPIKE; PMID 16858407]; TPSAB1 [DOMINO, SPIKE; PMID 17474147]; TPSB2 [DOMINO, SPIKE; PMID 17474147]; TPX2 [DOMINO, SPIKE; PMID 17474147]; TRAF6 [NetPath, Wang; PMID 11406619]; TRAT1 [HPRD, NetPath, Wang; PMID 10723796, 9687533]; TSHR [HPRD, InnateDB, NetPath; PMID 12668683]; TUBG1 [HPRD, SPIKE; PMID 7592789, 16713569]; TULP4 [DOMINO, SPIKE; PMID 17474147]; VAV3 [HPRD, NetPath, Wang; PMID 11094073]; VPS13A [DOMINO, SPIKE; PMID 17474147]; WAS [HPRD, SPIKE; PMID 10358777, 16713569]; WASF3 [HPRD, InnateDB; PMID 15826941]; WBP11 [HPRD, InnateDB; PMID 11375989]
172. Binding partners, no direction known: YWHAG [HINT, HPRD, SPIKE; PMID 15324660, 17353931]; ZC4H2 [DOMINO, SPIKE; PMID 17474147]

Intercellular roles and location: adhesion, cell adhesion, intracellular, plasma membrane, receptor
SIGNOR pathways: Glioblastoma Multiforme; MTOR Signaling
NetPath pathways: Alpha6 Beta4 Integrin; Androgen receptor (AR); B cell receptor (BCR); Brain-derived neurotrophic factor (BDNF); Epidermal growth factor receptor (EGFR); Gastrin; Ghrelin; Interleukin-1 (IL-1); Interleukin-11 (IL-11); Interleukin-2 (IL-2); Interleukin-3 (IL-3); Interleukin-4 (IL-4); Interleukin-5 (IL-5); Interleukin-6 (IL-6); Interleukin-7 (IL-7); Interleukin-9 (IL-9); Kit Receptor; Leptin; Notch; Oncostatin-M (OSM); Prolactin; Receptor activator of nuclear factor kappa-B ligand (RANKL); T Cell Receptor (TCR); Thyroid-stimulating hormone (TSH); Transforming growth factor beta (TGF-beta) receptor; Tumor necrosis factor (TNF) alpha
SignaLink pathways: B-cell receptor; Receptor tyrosine kinase; T-cell receptor; Toll-like receptor